MNXR163370: Mitochondrial Carrier (Mc)

Reaction: (R)-carnitine (MNXM1105737) [side 1] + O-butanoyl-(R)-carnitine (MNXM65151) [side 2] = (R)-carnitine (MNXM1105737) [side 2] + O-butanoyl-(R)-carnitine (MNXM65151) [side 1]
Mass and charge balanced. Transport between compartments.
Compounds:
- (R)-carnitine (MNXM1105737; chebi:16347), C7H15NO3, charge 0, SMILES C[N+](C)(C)C[C@H](O)CC(=O)[O-]
- O-butanoyl-(R)-carnitine (MNXM65151; chebi:21949), C11H21NO4, charge 0, SMILES CCCC(=O)O[C@H](CC(=O)[O-])C[N+](C)(C)C
EC numbers: 2.A.29.8.3

The same reaction in each source database:
- BiGG r2438 (Mitochondrial Carrier (Mc)): L-Carnitine [cytosol] + Butyryl carnitine [mitochondrion] = L-Carnitine [mitochondrion] + Butyryl carnitine [cytosol]
